# RIN1
Type: protein
Organism: Homo sapiens
Identifier: Q13671
Protein name: Ras and Rab interactor 1

Targets:
- RIN1 up-regulates EGFR by binding. PMID 12783862
- RIN1 up-regulates HRAS by binding. PMID 11784866
- RIN1 up-regulates KRAS by binding. PMID 11784866
- RIN1 up-regulates ABL2 by phosphorylation. PMID 15886098